Alpha-1A adrenergic receptor (gene ADRA1A, UniProt P35348, HMDBP07433, locus 8p21.2); also called Alpha-1A adrenoceptor, Alpha-1A adrenoreceptor, Alpha-1C adrenergic receptor, Alpha-adrenergic receptor 1c

Organism: Homo sapiens
Location: Cell membrane; Multi-pass membrane protein
General function: Involved in G-protein coupled receptor protein signaling pathway
Specific function: This alpha-adrenergic receptor mediates its action by association with G proteins that activate a phosphatidylinositol- calcium second messenger system. Its effect is mediated by G(q) and G(11) proteins
Domains: 7tm_1 (PF00001)

Pathways
3-Methylthiofentanyl Action Pathway (SMP00679); Alfentanil Action Pathway (SMP00413); Alvimopan Action Pathway (SMP00685); Anileridine Action Pathway (SMP00674); Benzocaine Action Pathway (SMP00392); Bupivacaine Action Pathway (SMP00393); Buprenorphine Action Pathway (SMP00684); Carfentanil Action Pathway (SMP00414); Carvedilol Action Pathway (SMP00367); Chloroprocaine Action Pathway (SMP00394); Citalopram Action Pathway (SMP00424); Cocaine Action Pathway (SMP00395); Codeine Action Pathway (SMP00405); Desipramine Action Pathway (SMP00423); Dezocine Action Pathway (SMP00676); Dibucaine Action Pathway (SMP00396); Dihydromorphine Action Pathway (SMP00689); Dimethylthiambutene Action Pathway (SMP00680); Diphenoxylate Action Pathway (SMP00675); Escitalopram Action Pathway (SMP00425); Ethylmorphine Action Pathway (SMP00681); Fentanyl Action Pathway (SMP00415); Fluoxetine Action Pathway (SMP00426); Heroin Action Pathway (SMP00407); Hydrocodone Action Pathway (SMP00411); Hydromorphone Action Pathway (SMP00410); Imipramine Action Pathway (SMP00422); Ketobemidone  Action Pathway (SMP00690); Labetalol Action Pathway (SMP00368); Levallorphan Action Pathway (SMP00683); Levobupivacaine Action Pathway (SMP00397); Levomethadyl Acetate Action Action Pathway (SMP00677); Levorphanol Action Pathway (SMP00673); Lidocaine (Local Anaesthetic) Action Pathway (SMP00398); Mepivacaine Action Pathway (SMP00399); Methadone Action Pathway (SMP00408); Methadyl Acetate Action Pathway (SMP00678); Morphine Action Pathway (SMP00406); Nalbuphine Action Pathway (SMP00691); Naloxone Action Pathway (SMP00688); Naltrexone Action Pathway (SMP00687); Nicotine Action Pathway (SMP00431); Oxybuprocaine Action Pathway (SMP00400); Oxycodone Action Pathway (SMP00409); Oxymorphone Action Pathway (SMP00412); Pentazocine Action Pathway (SMP00686); Prilocaine Action Pathway (SMP00401); Procaine Action Pathway (SMP00402); Proparacaine Action Pathway (SMP00403); Propoxyphene Action Pathway (SMP00672); Remifentanil Action Pathway (SMP00416); Ropivacaine Action Pathway (SMP00404); Sufentanil Action Pathway (SMP00417); Tramadol Action Action Pathway (SMP00671)

Associated metabolites
Calcium; Phenylephrine; Norepinephrine (PMID 17139284, 17016423, 9138687, 8825367, 17266602); Phenylpropanolamine; Pseudoephedrine; Epinephrine; Risperidone; Midodrine (PMID 12163120, 9007522, 15163201); Ziprasidone (PMID 20075651, 17848919); Dapiprazole (PMID 17139284, 17016423, 9401944); Alfuzosin (PMID 11752352, 8799556, 12892027, 9122046, 15639685, 9223558, 8196478, 9870119, 16613526, 16553574, 11750253); Promazine 5-sulfoxide (PMID 17139284, 17016423); Dipivefrin (PMID 17603545, 17658513); Droperidol (PMID 12505540); Prazosin (PMID 12841945, 8925876, 15258254, 7691623, 10771044, 17658513, 14980979, 7855217); Chlorpromazine (PMID 15695070); Nortriptyline (PMID 7855217, 20363235); Amoxapine (PMID 1966571, 9589848); Doxazosin (PMID 15573147, 8736427, 14767264, 9205965, 16225542, 19002123, 17070143, 10393471, 11752352); Labetalol (PMID 17139284, 17016423, 6355664, 17686376, 1358746, 8104240, 7684671); Metaraminol (PMID 17139284, 17016423, 9663612); Nicardipine (PMID 2981533); Trazodone (PMID 7855217); Thioridazine (PMID 7691623, 15695070); Phentolamine (PMID 7562640, 1346768, 6176798); Ergotamine (PMID 17139284, 17016423, 18066532); Nicergoline (PMID 10027088); Tamsulosin (PMID 11752352, 9352698, 10503165, 9352700, 8647141, 8647140, 19427736, 14680444); Methoxamine (PMID 7875228, 1978244, 1680715, 7511752, 8986981); Trimipramine (PMID 8863001); Epinastine (PMID 8836655); Propiomazine (PMID 17139284, 17016423); Tolazoline (PMID 17139284, 17016423, 16368348, 11938943); Trifluoperazine (PMID 17139284, 17016423, 8150214, 6135146); Benzphetamine (PMID 17139284, 17016423); Flupenthixol (PMID 17139284, 17016423); Phenoxybenzamine (PMID 10401556, 7911719, 12818701, 8935707, 1978244); Maprotiline (PMID 17139284, 17016423); Oxymetazoline (PMID 8894610, 8768700, 11774707, 8564226, 11527538); Apraclonidine (PMID 17824139, 16921219, 20399934, 18454417, 17572343, 16935593, 15937427); Promethazine (PMID 17139284, 17016423); 8-Hydroxycarvedilol (PMID 17139284, 17016423); Doxepin (PMID 7855217, 19179941, 6086881); Nefazodone (PMID 7649970, 7855217); Desipramine (PMID 7855217); Terazosin (PMID 9732824, 11752352, 9352700, 8736427, 10503165, 14767264); Pergolide (PMID 10641988); Bromocriptine (PMID 10641988); Aripiprazole (PMID 17848919); Ergonovine (PMID 2897449, 19933260); Paliperidone (PMID 7524043, 8925876, 15907153, 15992090, 7531353, 18542932, 11132243, 7691623); Bevantolol (PMID 1358746); Ephedrine (PMID 17405867, 12557268, 10592235); Mephentermine (PMID 17139284, 17016423, 10722); Methotrimeprazine (PMID 15701205, 2870716); Dextroamphetamine (PMID 17139284, 17016423); Phendimetrazine (PMID 17139284, 17016423, 16265126, 11054601, 17017961); Acepromazine (PMID 15695070); Thioproperazine (PMID 15695070); Zuclopenthixol (PMID 12957216); Sertindole (PMID 16925508, 11594443); Droxidopa (PMID 11482743, 17266602, 20412040, 9138687, 8825367); Xylometazoline (PMID 8894610, 20030735); Isometheptene (PMID 15094323, 3129549); Levonordefrin (PMID 6355236, 20831932, 8894610, 20030735); Naphazoline (PMID 10481510, 16083326, 8930173, 10381812, 10459292, 11180982)

Gene Ontology
Component: cell part; membrane part; intrinsic to membrane; integral to membrane
Function: g-protein coupled receptor activity; g-protein coupled amine receptor activity; adrenergic receptor activity; alpha-adrenergic receptor activity; alpha1-adrenergic receptor activity; transmembrane receptor activity; receptor activity; signal transducer activity; molecular transducer activity
Process: g-protein coupled receptor protein signaling pathway; cell surface receptor linked signaling pathway; signaling pathway; signaling

References
PMID 14702039, PMID 15489334, PMID 16959974, PMID 8396931, PMID 8024574, PMID 8183249, PMID 8564208, PMID 7737411, PMID 7815325, PMID 9490024, PMID 10493934, PMID 8196478, PMID 8832064, PMID 15179408